MNXR148901: Peptidyl-tRNA:aminoacyl-tRNA N-peptidyltransferase

Reaction: Peptidyl-aminoacyl-tRNA + tRNA = Aminoacyl-tRNA + Peptidyl-tRNA
Not balanced or not checked.
EC numbers: 2.3.2.12 (peptidyltransferase)

The same reaction in each source database:
- ModelSEED rxn06764 (Peptidyl-tRNA:aminoacyl-tRNA N-peptidyltransferase; R04685): Peptidyl-tRNA + Aminoacyl-tRNA = H+ + tRNA + Peptidyl-aminoacyl-tRNA
